Kinetic measurements of one enzymatic reaction
Gallus gallus: estradiol 17beta-dehydrogenase (EC 1.1.1.62). Source: Estradiol-17 beta dehydrogenase from chicken liver (PMID 6936398).
  - forward direction; tissue liver; rate law Michaelis-Menten; pH 9.9, 37 °C; concentration(Estradiol-17beta) 3.3e-06 to 0.000133 M, Km(Estradiol-17beta) 2.5e-05 M, concentration(unknown compound) 0.0133 to 0.0266 mg/ml, Vmax 6.933e-06 mol s^-1 g^-1, concentration(NADP+) 0.00013 M
  - forward direction; tissue liver; rate law Michaelis-Menten; pH 9.9, 37 °C; Km(Estradiol-17beta) 1.73e-05 M, concentration(unknown compound) 0.0133 to 0.0266 mg/ml, Vmax 6.933e-06 mol s^-1 g^-1, concentration(Estradiol-17beta) 3.3e-06 to 0.000133 M, concentration(NADP+) 0.00013 M
  - forward direction; tissue liver; rate law Michaelis-Menten; pH 9.9, 37 °C; Vmax 6.967e-06 mol s^-1 g^-1, Km(NADP+) 7.74e-06 M, concentration(NADP+) 1.6e-06 to 1.66e-05 M, concentration(unknown compound) 0.0133 to 0.0266 mg/ml, concentration(Estradiol-17beta) 0.00013 M
  - forward direction; tissue liver; rate law Michaelis-Menten; pH 9.9, 37 °C; concentration(unknown compound) 0.0133 to 0.0266 mg/ml, Vmax 7.583e-06 mol s^-1 g^-1, concentration(NADP+) 1.6e-06 to 1.66e-05 M, concentration(Estradiol-17beta) 0.00013 M, Km(NADP+) 7.69e-06 M
  - reverse direction; tissue liver; rate law Michaelis-Menten; pH 9.9, 37 °C; Vmax 1.767e-06 mol s^-1 g^-1, concentration(Estrone) 1.6e-06 to 6.66e-05 M, Km(Estrone) 1.96e-06 M, concentration(unknown compound) 0.0133 to 0.0266 mg/ml
  - reverse direction; tissue liver; rate law Michaelis-Menten; pH 9.9, 37 °C; Vmax 1.767e-06 mol s^-1 g^-1, Km(NADPH) 2.8e-06 M, concentration(unknown compound) 0.0133 to 0.0266 mg/ml, concentration(NADPH) 3.3e-06 to 6.66e-05 M
Homo sapiens: estradiol 17beta-dehydrogenase (EC 1.1.1.62).
  - reverse direction; rate law Michaelis-Menten; pH 7.5, 37 °C; Km(NADPH) 2.7e-06 M, concentration(Estrone) 2e-06 M
  - reverse direction; rate law Michaelis-Menten; pH 7.5, 37 °C; concentration(Estrone) 2e-06 M, Km(NADPH) 3.2e-06 M
Homo sapiens: estradiol 17beta-dehydrogenase (EC 1.1.1.62), HSD17B1 (P14061). Source: Characterization of type 12 17beta-hydroxysteroid dehydrogenase, an isoform of type 3 17beta-hydroxysteroid dehydrogenase responsible for estradiol formation in women (PMID 16166196).
  - reverse direction; tissue HEK-293 cell; recombinant; pH 7.4, 37 °C; concentration(Estrone) 1e-07 M, concentration(NADPH) 0.0004 M, Km(Estrone) 2e-07 ± 5e-08 M
Homo sapiens: estradiol 17beta-dehydrogenase (EC 1.1.1.62), HSD17B7 (P56937). Source: Characterization of type 12 17beta-hydroxysteroid dehydrogenase, an isoform of type 3 17beta-hydroxysteroid dehydrogenase responsible for estradiol formation in women (PMID 16166196).
  - reverse direction; tissue HEK-293 cell; recombinant; pH 7.4, 37 °C; Km(Estrone) 4e-06 ± 3e-07 M, concentration(NADPH) 0.0004 M, concentration(Estrone) 1e-07 M
Homo sapiens: estradiol 17beta-dehydrogenase (EC 1.1.1.62), HSD17B12 (Q53GQ0). Source: Characterization of type 12 17beta-hydroxysteroid dehydrogenase, an isoform of type 3 17beta-hydroxysteroid dehydrogenase responsible for estradiol formation in women (PMID 16166196).
  - reverse direction; tissue HEK-293 cell; recombinant; pH 7.4, 37 °C; concentration(Estrone) 1e-07 M, concentration(NADPH) 0.0004 M, Km(Estrone) 3.5e-06 ± 5e-07 M
Mus musculus: With NAD(+) or NADP(+) as acceptor (EC 1.1.1), Akr1c21 (Q91WR5). Source: Mouse liver dihydrodiol dehydrogenases. Identity of the predominant and a minor form with 17 beta-hydroxysteroid dehydrogenase and aldehyde reductase (PMID 3276326).
  - forward direction; tissue liver; pH 10, 25 °C; Km(Estradiol-17beta) 1.4e-05 M, Vmax 2.367e-05 mol s^-1 g^-1, concentration(NADP+) 0.00025 M
Rattus norvegicus: estradiol 17beta-dehydrogenase (EC 1.1.1.62), Akr1c1 (Q3MHS3). Source: Molecular cloning of a novel type of rat cytoplasmic 17beta-hydroxysteroid dehydrogenase distinct from the type 5 isozyme (PMID 16788056).
  - forward direction; tissue liver; rate law Michaelis-Menten; recombinant; pH 7.4, 25 °C; Km(Estradiol-17beta) 1.4e-05 M, kcat/Km(Estradiol-17beta) 3e+04 M^-1 s^-1, concentration(NADP+) 0.001 M, kcat 0.4167 s^-1
  - reverse direction; tissue liver; rate law Michaelis-Menten; recombinant; pH 7.4, 25 °C; kcat/Km(Estrone) 4167 M^-1 s^-1, kcat 0.045 s^-1, Km(Estrone) 1.1e-05 M, concentration(NADPH) 0.0001 M

Reaction: NADP+ + Estradiol-17beta <-> H+ + NADPH + Estrone (SABIO-RK)